Reaction: S-Adenosyl-L-methionine + 5-Propylresorcinol <-> S-Adenosyl-L-homocysteine + 3-Methoxy-5-propylphenol (SABIO-RK)

Sorghum bicolor: enzyme, OMT3 (A8QW53). Source: A functional genomics investigation of allelochemical biosynthesis in Sorghum bicolor root hairs (PMID 17998204).
  S-Adenosyl-L-methionine + 5-Propylresorcinol => S-Adenosyl-L-homocysteine + 3-Methoxy-5-propylphenol; tissue root hair; rate law Michaelis-Menten; recombinant; 30 °C; kcat/Km(5-Propylresorcinol) 0.13 M^-1 s^-1, concentration(5-Propylresorcinol) 1e-05 to 0.01 M, concentration(unknown compound) 0.13 mg/ml, Vmax 4.3e-09 mol s^-1 g^-1, Km(5-Propylresorcinol) 0.001436 M, kcat 0.00019 s^-1